SynGO synapse annotation of Plcb2
Organism: Mus musculus
Type: Gene Ontology causal activity model
Rationale: PLCB2 was detected in Liquid chromatography-mass spectrometry results of LDCVs. Figure 2B: Post-embedding immunogold (inset) staining against PLCB2 displays localisation on the surface of LDCV. 18/01/2021 Dnyanada: The paper does not provide any information on the specificity of the antibody used.. Experimental description: No mention of mouse strain used ...Authors were contacted for retrieving this information (15/05/2020 Dnyanada, [e-mail address])
Gene products: Plcb2

Annotated activities:
1. activity of Plcb2 [electron microscopy, immunodetection assay: PMID 21321602]
   occurs in: neuronal dense core vesicle (part of spinal cord) [PMID 21321602]